Reaction: 2 Xylan (4 backbone units, 1 glcur side chain) = Xylan (8 backbone units, 2 glcur side chain) + H2O
Not balanced or not checked.

The same reaction in each source database:
- BiGG: 2 Xylan (4 backbone units, 1 glcur side chain) = H2O H2O + Xylan (8 backbone units, 2 glcur side chain)

Names: Xylanase (endo-acting) (extracellular)

Source identifiers: BiGG XYLe
MetaNetX MNXR105269
